EC 3.13.1.6: [CysO sulfur-carrier protein]-S-L-cysteine hydrolase

Reaction catalysed:
- [CysO sulfur-carrier protein]-Gly-NH-CH2-C(O)-S-L-Cys + H2O = [CysO sulfur-carrier protein]-C-terminal Gly-Gly + L-cysteine + H(+)
Other names: [CysO]-cysteine peptidase; metallocarboxypeptidase Mec
Comments:
- The enzyme, characterized from the bacterium Mycobacterium tuberculosis, participates in an L-cysteine biosynthesis pathway.
- It acts on the product of EC 2.5.1.113.
- Formerly EC 3.4.17.n1.
Class: Hydrolases (EC 3.-.-.-) > Acting on carbon-sulfur bonds (EC 3.13.-.-) > Acting on carbon-sulfur bonds (EC 3.13.1.-)
Rhea reactions: [CysO sulfur-carrier protein]-Gly-NH-CH2-C(O)-S-L-Cys + H2O = [CysO sulfur-carrier protein]-C-terminal Gly-Gly + L-cysteine + H(+) (RHEA:48732)
Cofactors recorded on its proteins: Zn(2+) (3)
Pathways recorded on its proteins:
- Amino-acid biosynthesis; L-cysteine biosynthesis (3)

Swiss-Prot proteins (3 in 3 organisms):
- Mycobacterium bovis (strain ATCC BAA-935 / AF2122/97): mec (P64814)
- Mycobacterium tuberculosis (strain ATCC 25618 / H37Rv): mec (P9WHS1)
- Mycobacterium tuberculosis (strain CDC 1551 / Oshkosh): mec (P9WHS0)
